# Kynureninase (gene KYNU, UniProt Q16719, HMDBP00325, locus 2q22.2); also called L-kynurenine hydrolase, SubName: Kynureninase (L-kynurenine hydrolase), isoform CRA_a

Organism: Homo sapiens
EC: 3.7.1.3
Location: Cytoplasmic; Cytoplasm
General function: Involved in metabolic process
Specific function: Catalyzes the cleavage of L-kynurenine (L-Kyn) and L-3-hydroxykynurenine (L-3OHKyn) into anthranilic acid (AA) and 3-hydroxyanthranilic acid (3-OHAA), respectively. Has a preference for the L-3-hydroxy form. Also has cysteine-conjugate-beta-lyase activity.
Domains: Aminotran_5 (PF00266)

## Reactions
reaction R00987 (experimental data)
reaction R02668 (experimental data)
reaction R03936 (experimental data)

## Pathways
L-kynurenine degradation; NAD(+) biosynthesis; Tryptophan metabolism (map00380); Tryptophan metabolism (map00380)

## Associated metabolites
NAD; Pyridoxal 5'-phosphate; L-Kynurenine; L-3-Hydroxykynurenine; L-Alanine (PMID 17334708, 17300176); 2-Aminobenzoic acid; Formylanthranilic acid; N'-Formylkynurenine; Hydroxykynurenine; 3-Hydroxyanthranilic acid; Water; L-Formylkynurenine

## Gene Ontology
Biological process: NAD biosynthetic process; tryptophan catabolic process to kynurenine; tryptophan catabolic process; quinolinate biosynthetic process; response to interferon-gamma; L-kynurenine catabolic process; anthranilate metabolic process; response to vitamin B6; tryptophan catabolic process to acetyl-CoA
Cellular component: cytosol; mitochondrion; nucleus
Component: cytoplasm; intracellular part; cell part
Function: pyridoxal phosphate binding; cofactor binding; hydrolase activity; catalytic activity; binding; hydrolase activity, acting on acid carbon-carbon bonds; hydrolase activity, acting on acid carbon-carbon bonds, in ketonic substances; kynureninase activity
Molecular function: protein homodimerization activity; kynureninase activity; pyridoxal phosphate binding
Process: cofactor metabolic process; coenzyme metabolic process; cellular metabolic process; metabolic process; indolalkylamine metabolic process; cellular amino acid and derivative metabolic process; cellular amino acid derivative metabolic process; cellular biogenic amine metabolic process; coenzyme biosynthetic process; pyridine nucleotide biosynthetic process; nicotinamide nucleotide biosynthetic process; nad biosynthetic process; tryptophan catabolic process; tryptophan metabolic process

## References
PMID 14702039, PMID 15489334, PMID 8706755, PMID 9180257, PMID 11985583, PMID 17300176, PMID 17334708, PMID 11181995